MNXR199027: reaction in the MetaNetX namespace

Reaction: NADH + H(+) + coumarin = 3,4-dihydrocoumarin + NAD(+)
Mass and charge balanced.
Compounds:
- NADH (MNXM10; chebi:57945), C21H27N7O14P2, charge -2, SMILES NC(=O)C1=CN([C@@H]2O[C@H](COP(=O)([O-])OP(=O)([O-])OC[C@H]3O[C@@H](N4C=NC5=C4N=CN=C5N)[C@H](O)[C@@H]3O)[C@@H](O)[C@H]2O)C=CC1
- H(+) (MNXM1; mnx:PROTON), H, charge 1, SMILES [H+]
- coumarin (MNXM2111; chebi:28794), C9H6O2, charge 0, SMILES O=C1C=CC2=C(C=CC=C2)O1
- 3,4-dihydrocoumarin (MNXM2778; chebi:16151), C9H8O2, charge 0, SMILES O=C1CCC2=CC=CC=C2O1
- NAD(+) (MNXM8; chebi:57540), C21H26N7O14P2, charge -1, SMILES NC(=O)C1=CC=C[N+]([C@@H]2O[C@H](COP(=O)([O-])OP(=O)([O-])OC[C@H]3O[C@@H](N4C=NC5=C4N=CN=C5N)[C@H](O)[C@@H]3O)[C@@H](O)[C@H]2O)=C1

The same reaction in each source database:
- KEGG R12838: Coumarin + NADH + H+ <=> Dihydrocoumarin + NAD+
